Automatic matches of the figure's words to Homo sapiens gene names (unchecked): ECD, EGFR, GRB2, MTOR, SRC, TRIM21, IFNG, SIRPA, CD47

Caption: Strategies to improve the efficacy of immunotherapy against EGFR overexpression and mutation. A) Anti‐cancer drugs targeting EGFR signaling. (1) Anti‐EGFR monoclonal antibodies (mAbs) targeting EGFR include cetuximab, panitumumab. These mAbs bind to the extracellular domain (ECD) of EGFR and inhibit the binding of ligands to EGFR. (2) EGFR‐TKIs target the intracellular tyrosine kinase domain to inhibit autophosphorylation of EGFR from the first to fourth generations, mainly focusing on the different drug‐resistant mutations. (3) Targeting downstream of EGFR signaling, mainly including PI3K, mTOR, RAF, and MEK. B) Immunotherapy combined with targeting EGFR at the extracellular domain. Bispecific antibodies target both EGFR and CD73 in tumor cells, inhibiting the EGFR signaling pathway and blocking the conversion of AMP to adenosine. Adenosine is known to inhibit M1 macrophage infiltration and CD8+ T cell proliferation, cytotoxicity, and infiltration. Antibodies that target NKG2D on NK cells and EGFR on tumor cells not only promote the activation of NK cells and recognition of EGFR‐overexpressing tumor cells, but also inhibit the EGFR signaling of tumor cells. C) Immunotherapy combined with targeting EGFR at the intracellular domain. EGFR TKI gefitinib inhibits the EGFR signaling in tumor cells, which leads to src phosphorylation, in turn inhibiting the E3 ubiquitin ligase TRIM21, promoting CD47 ubiquitination and degradation. Concurrently, anti‐CD47 mAb is employed to block the binding of CD47 in tumor cells to SIRPα in macrophages, further augmenting macrophage phagocytosis. EGFR TKI ES‐072 alleviates the inhibition of GSK3α by suppressing EGFR signaling, ultimately promoting the ubiquitination‐mediated degradation of PD‐L1, and reducing the PD‐L1 level in tumor cells. Simultaneously, CTLA‐4 antibody is used to inhibit the immune‐suppressive function of Tregs. The combined treatment greatly promotes the release of effector molecules such as granzyme B from CD8+ T cells, enhancing the cytotoxicity of CD8+ T cells against tumor cells. D. Immunotherapy combined with targeting downstream targets of EGFR. EGFR upregulates ILT4 expression in tumor cells through the PI3K‐AKT and ERK pathways. Antibody‐mediated inhibition of ILT4 halts the polarization of M1 macrophages into M2 macrophages, thereby reducing the immunosuppressive function of macrophages. Concurrently, antibody‐based blockade of PD‐L1 and CD8+ T‐cell interaction increases the cytotoxicity and proliferation of CD8+ T cells. EGFR promotes CD73 expression in tumor cells through the RAS‐MEK‐ERK pathway, while anti‐CD73 mAb is used to impede the conversion of AMP to adenosine (Ado), thereby alleviating Ado‐mediated inhibition on CD8+ T cells and promoting CD8+ T cell proliferation and infiltration. Anti‐PD‐L1 mAb can block the binding between PD‐L1 in tumor cells and PD‐1 in T cells, thereby increasing the release of effector molecules such as IFNγ and enhancing the cytotoxicity of CD8+ T cells
Paper: EGFR: New Insights on Its Activation and Mutation in Tumor and Tumor Immunotherapy. Yuanzhuo Gu, et al. Adv Sci (Weinh). 2025 Sep;12(36). PMC12462975, F6
Pathway figure: Strategies to improve the efficacy of immunotherapy against EGFR overexpression and mutation
